HSF4 (heat shock transcription factor 4)
Signalling relations curated in SPIKE. Organism: Homo sapiens.

Interacts with: BCL6 (Y2H) [PMID 17145710]